Alanine, aspartate and glutamate metabolism in Haemonchus contortus
Subsystem of Haecon_GEMv05, a genome-scale metabolic model of Haemonchus contortus. It holds 24 reactions and 20 genes.

1. L-glutamate:NAD+ oxidoreductase (deaminating), EC 1.4.1.3
   AKG + 2 H+ + NADH + NH3 <-> glutamate + H2O + NAD+  (mitochondria)
   Genes: V3C99_009365
   Evidence: PMID 11254391, 3377777

2. L-glutamate:NADP+ oxidoreductase (deaminating), EC 1.4.1.3
   AKG + 2 H+ + NADPH + NH3 <-> glutamate + H2O + NADP+  (mitochondria)
   Genes: V3C99_009365
   Evidence: PMID 11254391, 3377777

3. L-Aspartate:2-oxoglutarate aminotransferase, EC 2.6.1.1
   AKG + aspartate <-> glutamate + OAA  (mitochondria)
   Genes: V3C99_004410
   Evidence: PMID 3207426, 7499788, 7719646

4. 4-aminobutanoate:2-oxoglutarate aminotransferase, EC 2.6.1.19
   4-aminobutyrate + AKG <-> glutamate + succinate semialdehyde  (mitochondria)
   Genes: V3C99_008139

5. succinate-semialdehyde:NADP+ oxidoreductase, EC 1.2.1.16
   H2O + NADP+ + succinate semialdehyde -> 2 H+ + NADPH + succinate  (mitochondria)
   Genes: V3C99_013569 or V3C99_013570
   Evidence: PMID 4066712, 7814412

6. succinate-semialdehyde:NAD+ oxidoreductase, EC 1.2.1.24, 1.2.1.16
   H2O + NAD+ + succinate semialdehyde -> 2 H+ + NADH + succinate  (mitochondria)
   Genes: V3C99_010943
   Evidence: PMID 3190233, 656447, 7616245, 7814412

7. Formation of 4-Hydroxy-Butyrate, EC 2.3.1.9
   H+ + NADH + succinate semialdehyde -> NAD+ + 4-Hydroxy-Butyrate  (mitochondria)
   Evidence: PMID 9553943, 3126356

8. (S)-1-pyrroline-5-carboxylate:NAD+ oxidoreductase, EC 1.5.1.12
   1-pyrroline-5-carboxylate + 2 H2O + NAD+ -> glutamate + H+ + NADH  (mitochondria)
   Genes: V3C99_012772

9. L-asparagine amidohydrolase, EC 3.4.19.5
   asparagine + H2O -> aspartate + H+ + NH3  (mitochondria)
   Genes: V3C99_015056

10. 3-sulfino-L-alanine:2-oxoglutarate aminotransferase, EC 2.6.1.1, 2.6.1.7
   3-sulfinoalanine + AKG + H+ -> 3-sulfinylpyruvic acid + glutamate  (mitochondria)
   Genes: V3C99_004410

11. glutathione:NADP+ oxidoreductase, EC 1.8.1.7
   GSSG + H+ + NADPH -> 2 GSH + NADP+  (mitochondria)
   Genes: V3C99_004385
   Evidence: PMID 10708558, 10781871, 1154381, 12821209, 237922, 3003504, 31912, 4380255, 6170346, 8981046, 9621574

12. L-glutamine amidohydrolase, EC 3.5.1.2, 3.5.1.38
   glutamine + H2O -> glutamate + H+ + NH3  (mitochondria)
   Genes: V3C99_013172 or V3C99_013305
   Evidence: PMID 11015561, 11130979, 17267261, 6704422

13. glutathione:NADP+ oxidoreductase, EC 1.8.1.7
   GSSG + H+ + NADPH -> 2 GSH + NADP+  (cytosol)
   Genes: V3C99_004385
   Evidence: PMID 10708558, 10781871, 1154381, 12821209, 237922, 3003504, 31912, 4380255, 6170346, 8981046, 9621574

14. L-tyrosine:2-oxoglutarate aminotransferase, EC 2.6.1.5, 2.6.1.57, 2.6.1.1
   AKG + tyrosine -> 4-hydroxyphenylpyruvate + glutamate  (mitochondria)
   Genes: V3C99_004410 or V3C99_009466

15. MAR06970, EC 2.6.1.2
   (S)-2-aminobutanoate + AKG <-> 2-oxobutyrate + glutamate  (cytosol)
   Genes: V3C99_005702 or V3C99_005703
   Evidence: PMID 6820415

16. L-Aspartate:2-oxoglutarate aminotransferase, EC 2.6.1.1
   AKG + aspartate <-> glutamate + OAA  (cytosol)
   Genes: V3C99_016521
   Evidence: PMID 3207426, 7499788, 7719646

17. L-Glutamate:ammonia ligase (ADP-forming), EC 6.3.1.2
   ATP + glutamate + NH3 -> ADP + glutamine + Pi  (cytosol)
   Genes: V3C99_010370
   Evidence: PMID 11080211, 1356223, 14583610, 16213501, 7595668, 8838581, 9053810

18. L-glutamine amidohydrolase, EC 3.5.1.2, 3.5.1.38
   glutamine + H2O -> glutamate + H+ + NH3  (cytosol)
   Genes: V3C99_013172 or V3C99_013305
   Evidence: PMID 11015561, 11130979, 17267261, 6704422

19. L-Alanine:2-oxoglutarate aminotransferase, EC 2.6.1.2
   AKG + alanine <-> glutamate + pyruvate  (cytosol)
   Genes: V3C99_005702 or V3C99_005703
   Evidence: PMID 15663181, 2088925, 454616

20. L-glutamate 1-carboxy-lyase (4-aminobutanoate-forming), EC 4.1.1.15
   glutamate + H+ -> 4-aminobutyrate + CO2  (cytosol)
   Genes: V3C99_002357

21. L-aspartate:L-glutamine amido-ligase (AMP-forming), EC 6.3.5.4
   aspartate + ATP + glutamine + H2O -> AMP + asparagine + glutamate + H+ + PPi  (cytosol)
   Genes: V3C99_014990
   Evidence: PMID 4216348

22. L-asparagine amidohydrolase, EC 3.5.1.1, 3.5.1.38
   asparagine + H2O -> aspartate + H+ + NH3  (cytosol)
   Genes: V3C99_015056
   Evidence: PMID 4311065, 4894450

23. D-Aspartate:oxygen oxidoreductase (deaminating), EC 1.4.3.1
   D-aspartate + FAD + H2O -> FADH2 + H+ + NH3 + OAA  (peroxisome)
   Genes: V3C99_006169 or V3C99_015739

24. alanine racemase
   D-alanine <-> alanine  (cytosol)

Genes: V3C99_009365, V3C99_012772, V3C99_004410, V3C99_016521, V3C99_015056, V3C99_004385, V3C99_010370, V3C99_013172, V3C99_013305, V3C99_005702, V3C99_005703, V3C99_014990, V3C99_013569, V3C99_013570, V3C99_002357, V3C99_008139, V3C99_009466, V3C99_006169, V3C99_015739, V3C99_010943